Curated chemical-gene interactions, Comparative Toxicogenomics Database (part 33 of 37)
Organism: Homo sapiens

- [NOG protein co-treated with the compound co-treated with dorsomorphin co-treated with 4-(5-benzo(1,3)dioxol-5-yl-4-pyridin-2-yl-1H-imidazol-2-yl)benzamide] results in increased expression of SOWAHC mRNA (PMID 27188386)
- [NOG protein co-treated with the compound co-treated with dorsomorphin co-treated with 4-(5-benzo(1,3)dioxol-5-yl-4-pyridin-2-yl-1H-imidazol-2-yl)benzamide] results in increased expression of SOX10 mRNA (PMID 27188386)
- [NOG protein co-treated with the compound co-treated with dorsomorphin co-treated with 4-(5-benzo(1,3)dioxol-5-yl-4-pyridin-2-yl-1H-imidazol-2-yl)benzamide] results in increased expression of SOX8 mRNA (PMID 27188386)
- [NOG protein co-treated with the compound co-treated with dorsomorphin co-treated with 4-(5-benzo(1,3)dioxol-5-yl-4-pyridin-2-yl-1H-imidazol-2-yl)benzamide] results in increased expression of SP110 mRNA (PMID 27188386)
- [NOG protein co-treated with the compound co-treated with dorsomorphin co-treated with 4-(5-benzo(1,3)dioxol-5-yl-4-pyridin-2-yl-1H-imidazol-2-yl)benzamide] results in increased expression of SP140L mRNA (PMID 27188386)
- [NOG protein co-treated with the compound co-treated with dorsomorphin co-treated with 4-(5-benzo(1,3)dioxol-5-yl-4-pyridin-2-yl-1H-imidazol-2-yl)benzamide] results in increased expression of SP2-AS1 mRNA (PMID 27188386)
- [NOG protein co-treated with the compound co-treated with dorsomorphin co-treated with 4-(5-benzo(1,3)dioxol-5-yl-4-pyridin-2-yl-1H-imidazol-2-yl)benzamide] results in increased expression of SP6 mRNA (PMID 27188386)
- [NOG protein co-treated with the compound co-treated with dorsomorphin co-treated with 4-(5-benzo(1,3)dioxol-5-yl-4-pyridin-2-yl-1H-imidazol-2-yl)benzamide] results in increased expression of SPAG1 mRNA (PMID 27188386)
- [NOG protein co-treated with the compound co-treated with dorsomorphin co-treated with 4-(5-benzo(1,3)dioxol-5-yl-4-pyridin-2-yl-1H-imidazol-2-yl)benzamide] results in increased expression of SPATA13 mRNA (PMID 27188386)
- [NOG protein co-treated with the compound co-treated with dorsomorphin co-treated with 4-(5-benzo(1,3)dioxol-5-yl-4-pyridin-2-yl-1H-imidazol-2-yl)benzamide] results in increased expression of SPECC1 mRNA (PMID 27188386)
- [NOG protein co-treated with the compound co-treated with dorsomorphin co-treated with 4-(5-benzo(1,3)dioxol-5-yl-4-pyridin-2-yl-1H-imidazol-2-yl)benzamide] results in increased expression of SPEF2 mRNA (PMID 27188386)
- [NOG protein co-treated with the compound co-treated with dorsomorphin co-treated with 4-(5-benzo(1,3)dioxol-5-yl-4-pyridin-2-yl-1H-imidazol-2-yl)benzamide] results in increased expression of SPHK1 mRNA (PMID 27188386)
- [NOG protein co-treated with the compound co-treated with dorsomorphin co-treated with 4-(5-benzo(1,3)dioxol-5-yl-4-pyridin-2-yl-1H-imidazol-2-yl)benzamide] results in increased expression of SPINK1 mRNA (PMID 27188386)
- [NOG protein co-treated with the compound co-treated with dorsomorphin co-treated with 4-(5-benzo(1,3)dioxol-5-yl-4-pyridin-2-yl-1H-imidazol-2-yl)benzamide] results in increased expression of SPINK2 mRNA (PMID 27188386)
- [NOG protein co-treated with the compound co-treated with dorsomorphin co-treated with 4-(5-benzo(1,3)dioxol-5-yl-4-pyridin-2-yl-1H-imidazol-2-yl)benzamide] results in increased expression of SPINT1 mRNA (PMID 27188386)
- [NOG protein co-treated with the compound co-treated with dorsomorphin co-treated with 4-(5-benzo(1,3)dioxol-5-yl-4-pyridin-2-yl-1H-imidazol-2-yl)benzamide] results in increased expression of SPIRE1 mRNA (PMID 27188386)
- [NOG protein co-treated with the compound co-treated with dorsomorphin co-treated with 4-(5-benzo(1,3)dioxol-5-yl-4-pyridin-2-yl-1H-imidazol-2-yl)benzamide] results in increased expression of SPMIP8 mRNA (PMID 27188386)
- [NOG protein co-treated with the compound co-treated with dorsomorphin co-treated with 4-(5-benzo(1,3)dioxol-5-yl-4-pyridin-2-yl-1H-imidazol-2-yl)benzamide] results in increased expression of SPMIP9 mRNA (PMID 27188386)
- [NOG protein co-treated with the compound co-treated with dorsomorphin co-treated with 4-(5-benzo(1,3)dioxol-5-yl-4-pyridin-2-yl-1H-imidazol-2-yl)benzamide] results in increased expression of SPOCK1 mRNA (PMID 27188386)
- [NOG protein co-treated with the compound co-treated with dorsomorphin co-treated with 4-(5-benzo(1,3)dioxol-5-yl-4-pyridin-2-yl-1H-imidazol-2-yl)benzamide] results in increased expression of SPOCK3 mRNA (PMID 27188386)
- [NOG protein co-treated with the compound co-treated with dorsomorphin co-treated with 4-(5-benzo(1,3)dioxol-5-yl-4-pyridin-2-yl-1H-imidazol-2-yl)benzamide] results in increased expression of SPP1 mRNA (PMID 27188386)
- [NOG protein co-treated with the compound co-treated with dorsomorphin co-treated with 4-(5-benzo(1,3)dioxol-5-yl-4-pyridin-2-yl-1H-imidazol-2-yl)benzamide] results in increased expression of SPPL2A mRNA (PMID 27188386)
- [NOG protein co-treated with the compound co-treated with dorsomorphin co-treated with 4-(5-benzo(1,3)dioxol-5-yl-4-pyridin-2-yl-1H-imidazol-2-yl)benzamide] results in increased expression of SPRYD7 mRNA (PMID 27188386)
- [NOG protein co-treated with the compound co-treated with dorsomorphin co-treated with 4-(5-benzo(1,3)dioxol-5-yl-4-pyridin-2-yl-1H-imidazol-2-yl)benzamide] results in increased expression of SPSB4 mRNA (PMID 27188386)
- [NOG protein co-treated with the compound co-treated with dorsomorphin co-treated with 4-(5-benzo(1,3)dioxol-5-yl-4-pyridin-2-yl-1H-imidazol-2-yl)benzamide] results in increased expression of SPTLC3 mRNA (PMID 27188386)
- [NOG protein co-treated with the compound co-treated with dorsomorphin co-treated with 4-(5-benzo(1,3)dioxol-5-yl-4-pyridin-2-yl-1H-imidazol-2-yl)benzamide] results in increased expression of SPTSSB mRNA (PMID 27188386)
- [NOG protein co-treated with the compound co-treated with dorsomorphin co-treated with 4-(5-benzo(1,3)dioxol-5-yl-4-pyridin-2-yl-1H-imidazol-2-yl)benzamide] results in increased expression of SPX mRNA (PMID 27188386)
- [NOG protein co-treated with the compound co-treated with dorsomorphin co-treated with 4-(5-benzo(1,3)dioxol-5-yl-4-pyridin-2-yl-1H-imidazol-2-yl)benzamide] results in increased expression of SQOR mRNA (PMID 27188386)
- [NOG protein co-treated with the compound co-treated with dorsomorphin co-treated with 4-(5-benzo(1,3)dioxol-5-yl-4-pyridin-2-yl-1H-imidazol-2-yl)benzamide] results in increased expression of SRGAP1 mRNA (PMID 27188386)
- [NOG protein co-treated with the compound co-treated with dorsomorphin co-treated with 4-(5-benzo(1,3)dioxol-5-yl-4-pyridin-2-yl-1H-imidazol-2-yl)benzamide] results in increased expression of SRGAP2 mRNA (PMID 27188386)
- [NOG protein co-treated with the compound co-treated with dorsomorphin co-treated with 4-(5-benzo(1,3)dioxol-5-yl-4-pyridin-2-yl-1H-imidazol-2-yl)benzamide] results in increased expression of SRPX mRNA (PMID 27188386)
- [NOG protein co-treated with the compound co-treated with dorsomorphin co-treated with 4-(5-benzo(1,3)dioxol-5-yl-4-pyridin-2-yl-1H-imidazol-2-yl)benzamide] results in increased expression of SRRM4 mRNA (PMID 27188386)
- [NOG protein co-treated with the compound co-treated with dorsomorphin co-treated with 4-(5-benzo(1,3)dioxol-5-yl-4-pyridin-2-yl-1H-imidazol-2-yl)benzamide] results in increased expression of SRSF6 mRNA (PMID 27188386)
- [NOG protein co-treated with the compound co-treated with dorsomorphin co-treated with 4-(5-benzo(1,3)dioxol-5-yl-4-pyridin-2-yl-1H-imidazol-2-yl)benzamide] results in increased expression of SS18 mRNA (PMID 27188386)
- [NOG protein co-treated with the compound co-treated with dorsomorphin co-treated with 4-(5-benzo(1,3)dioxol-5-yl-4-pyridin-2-yl-1H-imidazol-2-yl)benzamide] results in increased expression of SSR1 mRNA (PMID 27188386)
- [NOG protein co-treated with the compound co-treated with dorsomorphin co-treated with 4-(5-benzo(1,3)dioxol-5-yl-4-pyridin-2-yl-1H-imidazol-2-yl)benzamide] results in increased expression of SSU72 mRNA (PMID 27188386)
- [NOG protein co-treated with the compound co-treated with dorsomorphin co-treated with 4-(5-benzo(1,3)dioxol-5-yl-4-pyridin-2-yl-1H-imidazol-2-yl)benzamide] results in increased expression of ST14 mRNA (PMID 27188386)
- [NOG protein co-treated with the compound co-treated with dorsomorphin co-treated with 4-(5-benzo(1,3)dioxol-5-yl-4-pyridin-2-yl-1H-imidazol-2-yl)benzamide] results in increased expression of ST6GALNAC3 mRNA (PMID 27188386)
- [NOG protein co-treated with the compound co-treated with dorsomorphin co-treated with 4-(5-benzo(1,3)dioxol-5-yl-4-pyridin-2-yl-1H-imidazol-2-yl)benzamide] results in increased expression of ST8SIA1 mRNA (PMID 27188386)
- [NOG protein co-treated with the compound co-treated with dorsomorphin co-treated with 4-(5-benzo(1,3)dioxol-5-yl-4-pyridin-2-yl-1H-imidazol-2-yl)benzamide] results in increased expression of ST8SIA3 mRNA (PMID 27188386)
- [NOG protein co-treated with the compound co-treated with dorsomorphin co-treated with 4-(5-benzo(1,3)dioxol-5-yl-4-pyridin-2-yl-1H-imidazol-2-yl)benzamide] results in increased expression of ST8SIA4 mRNA (PMID 27188386)
- [NOG protein co-treated with the compound co-treated with dorsomorphin co-treated with 4-(5-benzo(1,3)dioxol-5-yl-4-pyridin-2-yl-1H-imidazol-2-yl)benzamide] results in increased expression of STAM2 mRNA (PMID 27188386)
- [NOG protein co-treated with the compound co-treated with dorsomorphin co-treated with 4-(5-benzo(1,3)dioxol-5-yl-4-pyridin-2-yl-1H-imidazol-2-yl)benzamide] results in increased expression of STARD10 mRNA (PMID 27188386)
- [NOG protein co-treated with the compound co-treated with dorsomorphin co-treated with 4-(5-benzo(1,3)dioxol-5-yl-4-pyridin-2-yl-1H-imidazol-2-yl)benzamide] results in increased expression of STAT6 mRNA (PMID 27188386)
- [NOG protein co-treated with the compound co-treated with dorsomorphin co-treated with 4-(5-benzo(1,3)dioxol-5-yl-4-pyridin-2-yl-1H-imidazol-2-yl)benzamide] results in increased expression of STC1 mRNA (PMID 27188386)
- [NOG protein co-treated with the compound co-treated with dorsomorphin co-treated with 4-(5-benzo(1,3)dioxol-5-yl-4-pyridin-2-yl-1H-imidazol-2-yl)benzamide] results in increased expression of STEAP1B mRNA (PMID 27188386)
- [NOG protein co-treated with the compound co-treated with dorsomorphin co-treated with 4-(5-benzo(1,3)dioxol-5-yl-4-pyridin-2-yl-1H-imidazol-2-yl)benzamide] results in increased expression of STEAP1 mRNA (PMID 27188386)
- [NOG protein co-treated with the compound co-treated with dorsomorphin co-treated with 4-(5-benzo(1,3)dioxol-5-yl-4-pyridin-2-yl-1H-imidazol-2-yl)benzamide] results in increased expression of STEAP2 mRNA (PMID 27188386)
- [NOG protein co-treated with the compound co-treated with dorsomorphin co-treated with 4-(5-benzo(1,3)dioxol-5-yl-4-pyridin-2-yl-1H-imidazol-2-yl)benzamide] results in increased expression of STEAP3 mRNA (PMID 27188386)
- [NOG protein co-treated with the compound co-treated with dorsomorphin co-treated with 4-(5-benzo(1,3)dioxol-5-yl-4-pyridin-2-yl-1H-imidazol-2-yl)benzamide] results in increased expression of STK17A mRNA (PMID 27188386)
- [NOG protein co-treated with the compound co-treated with dorsomorphin co-treated with 4-(5-benzo(1,3)dioxol-5-yl-4-pyridin-2-yl-1H-imidazol-2-yl)benzamide] results in increased expression of STMN2 mRNA (PMID 27188386)
- [NOG protein co-treated with the compound co-treated with dorsomorphin co-treated with 4-(5-benzo(1,3)dioxol-5-yl-4-pyridin-2-yl-1H-imidazol-2-yl)benzamide] results in increased expression of STOML3 mRNA (PMID 27188386)
- [NOG protein co-treated with the compound co-treated with dorsomorphin co-treated with 4-(5-benzo(1,3)dioxol-5-yl-4-pyridin-2-yl-1H-imidazol-2-yl)benzamide] results in increased expression of STRA6 mRNA (PMID 27188386)
- [NOG protein co-treated with the compound co-treated with dorsomorphin co-treated with 4-(5-benzo(1,3)dioxol-5-yl-4-pyridin-2-yl-1H-imidazol-2-yl)benzamide] results in increased expression of STS mRNA (PMID 27188386)
- [NOG protein co-treated with the compound co-treated with dorsomorphin co-treated with 4-(5-benzo(1,3)dioxol-5-yl-4-pyridin-2-yl-1H-imidazol-2-yl)benzamide] results in increased expression of STT3B mRNA (PMID 27188386)
- [NOG protein co-treated with the compound co-treated with dorsomorphin co-treated with 4-(5-benzo(1,3)dioxol-5-yl-4-pyridin-2-yl-1H-imidazol-2-yl)benzamide] results in increased expression of STX17 mRNA (PMID 27188386)
- [NOG protein co-treated with the compound co-treated with dorsomorphin co-treated with 4-(5-benzo(1,3)dioxol-5-yl-4-pyridin-2-yl-1H-imidazol-2-yl)benzamide] results in increased expression of STXBP5L mRNA (PMID 27188386)
- [NOG protein co-treated with the compound co-treated with dorsomorphin co-treated with 4-(5-benzo(1,3)dioxol-5-yl-4-pyridin-2-yl-1H-imidazol-2-yl)benzamide] results in increased expression of STXBP6 mRNA (PMID 27188386)
- [NOG protein co-treated with the compound co-treated with dorsomorphin co-treated with 4-(5-benzo(1,3)dioxol-5-yl-4-pyridin-2-yl-1H-imidazol-2-yl)benzamide] results in increased expression of STYK1 mRNA (PMID 27188386)
- [NOG protein co-treated with the compound co-treated with dorsomorphin co-treated with 4-(5-benzo(1,3)dioxol-5-yl-4-pyridin-2-yl-1H-imidazol-2-yl)benzamide] results in increased expression of SUCLG1 mRNA (PMID 27188386)
- [NOG protein co-treated with the compound co-treated with dorsomorphin co-treated with 4-(5-benzo(1,3)dioxol-5-yl-4-pyridin-2-yl-1H-imidazol-2-yl)benzamide] results in increased expression of SULT1A1 mRNA (PMID 27188386)
- [NOG protein co-treated with the compound co-treated with dorsomorphin co-treated with 4-(5-benzo(1,3)dioxol-5-yl-4-pyridin-2-yl-1H-imidazol-2-yl)benzamide] results in increased expression of SULT1C2 mRNA (PMID 27188386)
- [NOG protein co-treated with the compound co-treated with dorsomorphin co-treated with 4-(5-benzo(1,3)dioxol-5-yl-4-pyridin-2-yl-1H-imidazol-2-yl)benzamide] results in increased expression of SUMF1 mRNA (PMID 27188386)
- [NOG protein co-treated with the compound co-treated with dorsomorphin co-treated with 4-(5-benzo(1,3)dioxol-5-yl-4-pyridin-2-yl-1H-imidazol-2-yl)benzamide] results in increased expression of SUSD3 mRNA (PMID 27188386)
- [NOG protein co-treated with the compound co-treated with dorsomorphin co-treated with 4-(5-benzo(1,3)dioxol-5-yl-4-pyridin-2-yl-1H-imidazol-2-yl)benzamide] results in increased expression of SVEP1 mRNA (PMID 27188386)
- [NOG protein co-treated with the compound co-treated with dorsomorphin co-treated with 4-(5-benzo(1,3)dioxol-5-yl-4-pyridin-2-yl-1H-imidazol-2-yl)benzamide] results in increased expression of SVIP mRNA (PMID 27188386)
- [NOG protein co-treated with the compound co-treated with dorsomorphin co-treated with 4-(5-benzo(1,3)dioxol-5-yl-4-pyridin-2-yl-1H-imidazol-2-yl)benzamide] results in increased expression of SWAP70 mRNA (PMID 27188386)
- [NOG protein co-treated with the compound co-treated with dorsomorphin co-treated with 4-(5-benzo(1,3)dioxol-5-yl-4-pyridin-2-yl-1H-imidazol-2-yl)benzamide] results in increased expression of SYBU mRNA (PMID 27188386)
- [NOG protein co-treated with the compound co-treated with dorsomorphin co-treated with 4-(5-benzo(1,3)dioxol-5-yl-4-pyridin-2-yl-1H-imidazol-2-yl)benzamide] results in increased expression of SYDE2 mRNA (PMID 27188386)
- [NOG protein co-treated with the compound co-treated with dorsomorphin co-treated with 4-(5-benzo(1,3)dioxol-5-yl-4-pyridin-2-yl-1H-imidazol-2-yl)benzamide] results in increased expression of SYK mRNA (PMID 27188386)
- [NOG protein co-treated with the compound co-treated with dorsomorphin co-treated with 4-(5-benzo(1,3)dioxol-5-yl-4-pyridin-2-yl-1H-imidazol-2-yl)benzamide] results in increased expression of SYNE1 mRNA (PMID 27188386)
- [NOG protein co-treated with the compound co-treated with dorsomorphin co-treated with 4-(5-benzo(1,3)dioxol-5-yl-4-pyridin-2-yl-1H-imidazol-2-yl)benzamide] results in increased expression of SYNE3 mRNA (PMID 27188386)
- [NOG protein co-treated with the compound co-treated with dorsomorphin co-treated with 4-(5-benzo(1,3)dioxol-5-yl-4-pyridin-2-yl-1H-imidazol-2-yl)benzamide] results in increased expression of SYNJ1 mRNA (PMID 27188386)
- [NOG protein co-treated with the compound co-treated with dorsomorphin co-treated with 4-(5-benzo(1,3)dioxol-5-yl-4-pyridin-2-yl-1H-imidazol-2-yl)benzamide] results in increased expression of SYNJ2 mRNA (PMID 27188386)
- [NOG protein co-treated with the compound co-treated with dorsomorphin co-treated with 4-(5-benzo(1,3)dioxol-5-yl-4-pyridin-2-yl-1H-imidazol-2-yl)benzamide] results in increased expression of SYNPO mRNA (PMID 27188386)
- [NOG protein co-treated with the compound co-treated with dorsomorphin co-treated with 4-(5-benzo(1,3)dioxol-5-yl-4-pyridin-2-yl-1H-imidazol-2-yl)benzamide] results in increased expression of SYNPR mRNA (PMID 27188386)
- [NOG protein co-treated with the compound co-treated with dorsomorphin co-treated with 4-(5-benzo(1,3)dioxol-5-yl-4-pyridin-2-yl-1H-imidazol-2-yl)benzamide] results in increased expression of SYT13 mRNA (PMID 27188386)
- [NOG protein co-treated with the compound co-treated with dorsomorphin co-treated with 4-(5-benzo(1,3)dioxol-5-yl-4-pyridin-2-yl-1H-imidazol-2-yl)benzamide] results in increased expression of SYT14 mRNA (PMID 27188386)
- [NOG protein co-treated with the compound co-treated with dorsomorphin co-treated with 4-(5-benzo(1,3)dioxol-5-yl-4-pyridin-2-yl-1H-imidazol-2-yl)benzamide] results in increased expression of SYT4 mRNA (PMID 27188386)
- [NOG protein co-treated with the compound co-treated with dorsomorphin co-treated with 4-(5-benzo(1,3)dioxol-5-yl-4-pyridin-2-yl-1H-imidazol-2-yl)benzamide] results in increased expression of SYT7 mRNA (PMID 27188386)
- [NOG protein co-treated with the compound co-treated with dorsomorphin co-treated with 4-(5-benzo(1,3)dioxol-5-yl-4-pyridin-2-yl-1H-imidazol-2-yl)benzamide] results in increased expression of SYTL4 mRNA (PMID 27188386)
- [NOG protein co-treated with the compound co-treated with dorsomorphin co-treated with 4-(5-benzo(1,3)dioxol-5-yl-4-pyridin-2-yl-1H-imidazol-2-yl)benzamide] results in increased expression of TAC3 mRNA (PMID 27188386)
- [NOG protein co-treated with the compound co-treated with dorsomorphin co-treated with 4-(5-benzo(1,3)dioxol-5-yl-4-pyridin-2-yl-1H-imidazol-2-yl)benzamide] results in increased expression of TACC1 mRNA (PMID 27188386)
- [NOG protein co-treated with the compound co-treated with dorsomorphin co-treated with 4-(5-benzo(1,3)dioxol-5-yl-4-pyridin-2-yl-1H-imidazol-2-yl)benzamide] results in increased expression of TACSTD2 mRNA (PMID 27188386)
- [NOG protein co-treated with the compound co-treated with dorsomorphin co-treated with 4-(5-benzo(1,3)dioxol-5-yl-4-pyridin-2-yl-1H-imidazol-2-yl)benzamide] results in increased expression of TAF1D mRNA (PMID 27188386)
- [NOG protein co-treated with the compound co-treated with dorsomorphin co-treated with 4-(5-benzo(1,3)dioxol-5-yl-4-pyridin-2-yl-1H-imidazol-2-yl)benzamide] results in increased expression of TAFA2 mRNA (PMID 27188386)
- [NOG protein co-treated with the compound co-treated with dorsomorphin co-treated with 4-(5-benzo(1,3)dioxol-5-yl-4-pyridin-2-yl-1H-imidazol-2-yl)benzamide] results in increased expression of TAFA4 mRNA (PMID 27188386)
- [NOG protein co-treated with the compound co-treated with dorsomorphin co-treated with 4-(5-benzo(1,3)dioxol-5-yl-4-pyridin-2-yl-1H-imidazol-2-yl)benzamide] results in increased expression of TAGLN2 mRNA (PMID 27188386)
- [NOG protein co-treated with the compound co-treated with dorsomorphin co-treated with 4-(5-benzo(1,3)dioxol-5-yl-4-pyridin-2-yl-1H-imidazol-2-yl)benzamide] results in increased expression of TALDO1 mRNA (PMID 27188386)
- [NOG protein co-treated with the compound co-treated with dorsomorphin co-treated with 4-(5-benzo(1,3)dioxol-5-yl-4-pyridin-2-yl-1H-imidazol-2-yl)benzamide] results in increased expression of TANC1 mRNA (PMID 27188386)
- [NOG protein co-treated with the compound co-treated with dorsomorphin co-treated with 4-(5-benzo(1,3)dioxol-5-yl-4-pyridin-2-yl-1H-imidazol-2-yl)benzamide] results in increased expression of TANC2 mRNA (PMID 27188386)
- [NOG protein co-treated with the compound co-treated with dorsomorphin co-treated with 4-(5-benzo(1,3)dioxol-5-yl-4-pyridin-2-yl-1H-imidazol-2-yl)benzamide] results in increased expression of TAOK3 mRNA (PMID 27188386)
- [NOG protein co-treated with the compound co-treated with dorsomorphin co-treated with 4-(5-benzo(1,3)dioxol-5-yl-4-pyridin-2-yl-1H-imidazol-2-yl)benzamide] results in increased expression of TARS1 mRNA (PMID 27188386)
- [NOG protein co-treated with the compound co-treated with dorsomorphin co-treated with 4-(5-benzo(1,3)dioxol-5-yl-4-pyridin-2-yl-1H-imidazol-2-yl)benzamide] results in increased expression of TASP1 mRNA (PMID 27188386)
- [NOG protein co-treated with the compound co-treated with dorsomorphin co-treated with 4-(5-benzo(1,3)dioxol-5-yl-4-pyridin-2-yl-1H-imidazol-2-yl)benzamide] results in increased expression of TBC1D1 mRNA (PMID 27188386)
- [NOG protein co-treated with the compound co-treated with dorsomorphin co-treated with 4-(5-benzo(1,3)dioxol-5-yl-4-pyridin-2-yl-1H-imidazol-2-yl)benzamide] results in increased expression of TBC1D2 mRNA (PMID 27188386)
- [NOG protein co-treated with the compound co-treated with dorsomorphin co-treated with 4-(5-benzo(1,3)dioxol-5-yl-4-pyridin-2-yl-1H-imidazol-2-yl)benzamide] results in increased expression of TBC1D4 mRNA (PMID 27188386)
- [NOG protein co-treated with the compound co-treated with dorsomorphin co-treated with 4-(5-benzo(1,3)dioxol-5-yl-4-pyridin-2-yl-1H-imidazol-2-yl)benzamide] results in increased expression of TBC1D8B mRNA (PMID 27188386)
- [NOG protein co-treated with the compound co-treated with dorsomorphin co-treated with 4-(5-benzo(1,3)dioxol-5-yl-4-pyridin-2-yl-1H-imidazol-2-yl)benzamide] results in increased expression of TBX15 mRNA (PMID 27188386)
- [NOG protein co-treated with the compound co-treated with dorsomorphin co-treated with 4-(5-benzo(1,3)dioxol-5-yl-4-pyridin-2-yl-1H-imidazol-2-yl)benzamide] results in increased expression of TBX2 mRNA (PMID 27188386)
- [NOG protein co-treated with the compound co-treated with dorsomorphin co-treated with 4-(5-benzo(1,3)dioxol-5-yl-4-pyridin-2-yl-1H-imidazol-2-yl)benzamide] results in increased expression of TBX3 mRNA (PMID 27188386)
- [NOG protein co-treated with the compound co-treated with dorsomorphin co-treated with 4-(5-benzo(1,3)dioxol-5-yl-4-pyridin-2-yl-1H-imidazol-2-yl)benzamide] results in increased expression of TC2N mRNA (PMID 27188386)
- [NOG protein co-treated with the compound co-treated with dorsomorphin co-treated with 4-(5-benzo(1,3)dioxol-5-yl-4-pyridin-2-yl-1H-imidazol-2-yl)benzamide] results in increased expression of TCEAL2 mRNA (PMID 27188386)
- [NOG protein co-treated with the compound co-treated with dorsomorphin co-treated with 4-(5-benzo(1,3)dioxol-5-yl-4-pyridin-2-yl-1H-imidazol-2-yl)benzamide] results in increased expression of TCEAL7 mRNA (PMID 27188386)
- [NOG protein co-treated with the compound co-treated with dorsomorphin co-treated with 4-(5-benzo(1,3)dioxol-5-yl-4-pyridin-2-yl-1H-imidazol-2-yl)benzamide] results in increased expression of TCERG1L mRNA (PMID 27188386)
- [NOG protein co-treated with the compound co-treated with dorsomorphin co-treated with 4-(5-benzo(1,3)dioxol-5-yl-4-pyridin-2-yl-1H-imidazol-2-yl)benzamide] results in increased expression of TCF15 mRNA (PMID 27188386)
- [NOG protein co-treated with the compound co-treated with dorsomorphin co-treated with 4-(5-benzo(1,3)dioxol-5-yl-4-pyridin-2-yl-1H-imidazol-2-yl)benzamide] results in increased expression of TCF19 mRNA (PMID 27188386)
- [NOG protein co-treated with the compound co-treated with dorsomorphin co-treated with 4-(5-benzo(1,3)dioxol-5-yl-4-pyridin-2-yl-1H-imidazol-2-yl)benzamide] results in increased expression of TCP11L1 mRNA (PMID 27188386)
- [NOG protein co-treated with the compound co-treated with dorsomorphin co-treated with 4-(5-benzo(1,3)dioxol-5-yl-4-pyridin-2-yl-1H-imidazol-2-yl)benzamide] results in increased expression of TDH mRNA (PMID 27188386)
- [NOG protein co-treated with the compound co-treated with dorsomorphin co-treated with 4-(5-benzo(1,3)dioxol-5-yl-4-pyridin-2-yl-1H-imidazol-2-yl)benzamide] results in increased expression of TDRD5 mRNA (PMID 27188386)
- [NOG protein co-treated with the compound co-treated with dorsomorphin co-treated with 4-(5-benzo(1,3)dioxol-5-yl-4-pyridin-2-yl-1H-imidazol-2-yl)benzamide] results in increased expression of TDRD6 mRNA (PMID 27188386)
- [NOG protein co-treated with the compound co-treated with dorsomorphin co-treated with 4-(5-benzo(1,3)dioxol-5-yl-4-pyridin-2-yl-1H-imidazol-2-yl)benzamide] results in increased expression of TDRP mRNA (PMID 27188386)
- [NOG protein co-treated with the compound co-treated with dorsomorphin co-treated with 4-(5-benzo(1,3)dioxol-5-yl-4-pyridin-2-yl-1H-imidazol-2-yl)benzamide] results in increased expression of TENM1 mRNA (PMID 27188386)
- [NOG protein co-treated with the compound co-treated with dorsomorphin co-treated with 4-(5-benzo(1,3)dioxol-5-yl-4-pyridin-2-yl-1H-imidazol-2-yl)benzamide] results in increased expression of TENM2 mRNA (PMID 27188386)
- [NOG protein co-treated with the compound co-treated with dorsomorphin co-treated with 4-(5-benzo(1,3)dioxol-5-yl-4-pyridin-2-yl-1H-imidazol-2-yl)benzamide] results in increased expression of TENM4 mRNA (PMID 27188386)
- [NOG protein co-treated with the compound co-treated with dorsomorphin co-treated with 4-(5-benzo(1,3)dioxol-5-yl-4-pyridin-2-yl-1H-imidazol-2-yl)benzamide] results in increased expression of TENT5C mRNA (PMID 27188386)
- [NOG protein co-treated with the compound co-treated with dorsomorphin co-treated with 4-(5-benzo(1,3)dioxol-5-yl-4-pyridin-2-yl-1H-imidazol-2-yl)benzamide] results in increased expression of TESC mRNA (PMID 27188386)
- [NOG protein co-treated with the compound co-treated with dorsomorphin co-treated with 4-(5-benzo(1,3)dioxol-5-yl-4-pyridin-2-yl-1H-imidazol-2-yl)benzamide] results in increased expression of TES mRNA (PMID 27188386)
- [NOG protein co-treated with the compound co-treated with dorsomorphin co-treated with 4-(5-benzo(1,3)dioxol-5-yl-4-pyridin-2-yl-1H-imidazol-2-yl)benzamide] results in increased expression of TEX14 mRNA (PMID 27188386)
- [NOG protein co-treated with the compound co-treated with dorsomorphin co-treated with 4-(5-benzo(1,3)dioxol-5-yl-4-pyridin-2-yl-1H-imidazol-2-yl)benzamide] results in increased expression of TEX15 mRNA (PMID 27188386)
- [NOG protein co-treated with the compound co-treated with dorsomorphin co-treated with 4-(5-benzo(1,3)dioxol-5-yl-4-pyridin-2-yl-1H-imidazol-2-yl)benzamide] results in increased expression of TEX261 mRNA (PMID 27188386)
- [NOG protein co-treated with the compound co-treated with dorsomorphin co-treated with 4-(5-benzo(1,3)dioxol-5-yl-4-pyridin-2-yl-1H-imidazol-2-yl)benzamide] results in increased expression of TEX41 mRNA (PMID 27188386)
- [NOG protein co-treated with the compound co-treated with dorsomorphin co-treated with 4-(5-benzo(1,3)dioxol-5-yl-4-pyridin-2-yl-1H-imidazol-2-yl)benzamide] results in increased expression of TEX9 mRNA (PMID 27188386)
- [NOG protein co-treated with the compound co-treated with dorsomorphin co-treated with 4-(5-benzo(1,3)dioxol-5-yl-4-pyridin-2-yl-1H-imidazol-2-yl)benzamide] results in increased expression of TFAP2A mRNA (PMID 27188386)
- [NOG protein co-treated with the compound co-treated with dorsomorphin co-treated with 4-(5-benzo(1,3)dioxol-5-yl-4-pyridin-2-yl-1H-imidazol-2-yl)benzamide] results in increased expression of TFAP2B mRNA (PMID 27188386)
- [NOG protein co-treated with the compound co-treated with dorsomorphin co-treated with 4-(5-benzo(1,3)dioxol-5-yl-4-pyridin-2-yl-1H-imidazol-2-yl)benzamide] results in increased expression of TFAP2C mRNA (PMID 27188386)
- [NOG protein co-treated with the compound co-treated with dorsomorphin co-treated with 4-(5-benzo(1,3)dioxol-5-yl-4-pyridin-2-yl-1H-imidazol-2-yl)benzamide] results in increased expression of TFCP2L1 mRNA (PMID 27188386)
- [NOG protein co-treated with the compound co-treated with dorsomorphin co-treated with 4-(5-benzo(1,3)dioxol-5-yl-4-pyridin-2-yl-1H-imidazol-2-yl)benzamide] results in increased expression of TFEB mRNA (PMID 27188386)
- [NOG protein co-treated with the compound co-treated with dorsomorphin co-treated with 4-(5-benzo(1,3)dioxol-5-yl-4-pyridin-2-yl-1H-imidazol-2-yl)benzamide] results in increased expression of TFPI2 mRNA (PMID 27188386)
- [NOG protein co-treated with the compound co-treated with dorsomorphin co-treated with 4-(5-benzo(1,3)dioxol-5-yl-4-pyridin-2-yl-1H-imidazol-2-yl)benzamide] results in increased expression of TFR2 mRNA (PMID 27188386)
- [NOG protein co-treated with the compound co-treated with dorsomorphin co-treated with 4-(5-benzo(1,3)dioxol-5-yl-4-pyridin-2-yl-1H-imidazol-2-yl)benzamide] results in increased expression of TGFB1I1 mRNA (PMID 27188386)
- [NOG protein co-treated with the compound co-treated with dorsomorphin co-treated with 4-(5-benzo(1,3)dioxol-5-yl-4-pyridin-2-yl-1H-imidazol-2-yl)benzamide] results in increased expression of TGFB2 mRNA (PMID 27188386)
- [NOG protein co-treated with the compound co-treated with dorsomorphin co-treated with 4-(5-benzo(1,3)dioxol-5-yl-4-pyridin-2-yl-1H-imidazol-2-yl)benzamide] results in increased expression of TGM2 mRNA (PMID 27188386)
- [NOG protein co-treated with the compound co-treated with dorsomorphin co-treated with 4-(5-benzo(1,3)dioxol-5-yl-4-pyridin-2-yl-1H-imidazol-2-yl)benzamide] results in increased expression of THBS1 mRNA (PMID 27188386)
- [NOG protein co-treated with the compound co-treated with dorsomorphin co-treated with 4-(5-benzo(1,3)dioxol-5-yl-4-pyridin-2-yl-1H-imidazol-2-yl)benzamide] results in increased expression of THBS2 mRNA (PMID 27188386)

Compound: Valproic Acid (MeSH D014635)
